Olfr1157 (MGI:MGI:3030991)
GO-CAM causal activity model. Organism: Mus musculus.

Annotated activities:
- Or5l14 acts causally upstream of or within sensory perception of smell [sequence alignment: PMID 14611657]
- Or5l14 acts causally upstream of or within G protein-coupled receptor signaling pathway [sequence alignment: PMID 14611657]
- Or5l14 has olfactory receptor activity [sequence alignment: PMID 14611657]
Other statements:
- Or5l14 (located in membrane) [sequence alignment: PMID 14611657]